CD80: innate immunity interactions
Curated in InnateDB. Organism: Homo sapiens.

- CTLA4 interacts with CD80 (physical association). x-ray crystallography, PMID 21422170